Ortholog: folylpolyglutamate synthase
KEGG ortholog K01930
Symbol: FPGS
EC: 6.3.2.17

## Reactions catalysed
* ATP + Tetrahydrofolate + L-Glutamate <=> ADP + Orthophosphate + THF-L-glutamate (R00942)
* ATP + Dihydropteroate + L-Glutamate <=> ADP + Orthophosphate + Dihydrofolate (R02237)
* ATP + THF-polyglutamate(n) + L-Glutamate <=> ADP + Orthophosphate + THF-polyglutamate(n+1) (R04241)

## Pathways
* Folate biosynthesis (map00790)
* Metabolic pathways (map01100)
* Biosynthesis of cofactors (map01240)
* Antifolate resistance (map01523)
* Folate transport and metabolism (map04981)

## Functional classification
* Enzymes > 6. Ligases > 6.3  Forming carbon-nitrogen bonds > 6.3.2  Acid-D-amino-acid ligases (peptide synthases) > 6.3.2.17  tetrahydrofolate synthase

## Genes in model organisms
* Homo sapiens (human): FPGS
* Mus musculus (house mouse): Fpgs
* Drosophila melanogaster (fruit fly): Fpgs1, Fpgs2
* Caenorhabditis elegans (nematode): F25B5.6
* Saccharomyces cerevisiae (budding yeast): MET7
* Arabidopsis thaliana (thale cress): DFC, DFD, DFB
* Rattus norvegicus (rat): Fpgs
* Danio rerio (zebrafish): fpgs
* Schizosaccharomyces pombe (fission yeast): met7
* Oryza sativa japonica (Japanese rice): 4331360, 4349049

## Cross-references
* GO: 0004326

## References
* Freemantle SJ et al. Upstream organization of and multiple transcripts from the human folylpoly-gamma-glutamate synthetase gene. J Biol Chem 270:9579-84 (1995) PMID:7721888
